Organism: Pseudomonas putida (strain ATCC 47054 / DSM 6125 / CFBP 8728 / NCIMB 11950 / KT2440)

Sub-pathway: (R)-pantoate from 3-methyl-2-oxobutanoate
Step 1 of 2: 3-methyl-2-oxobutanoate hydroxymethyltransferase, gene panB (PP_4699), UniProt Q88DW9, EC 2.1.2.11
  (6R)-5,10-methylene-5,6,7,8-tetrahydrofolate + 3-methyl-2-oxobutanoate + H2O = 2-dehydropantoate + (6S)-5,6,7,8-tetrahydrofolate [RHEA:11824]
  Cofactors: Mg(2+)
  Location: Cytoplasm
  Evidence for the pathway: by sequence model

Sub-pathway: (R)-pantothenate from (R)-pantoate and beta-alanine
Step 1 of 1: Pantothenate synthetase, gene panC (PP_4700), UniProt Q88DW8, EC 6.3.2.1
  (R)-pantoate + beta-alanine + ATP = (R)-pantothenate + AMP + diphosphate + H(+) [RHEA:10912]
  Location: Cytoplasm
  Evidence for the pathway: by sequence model

Pathway: (R)-pantothenate biosynthesis (cofactor biosynthesis) in Pseudomonas putida (strain ATCC 47054 / DSM 6125 / CFBP 8728 / NCIMB 11950 / KT2440).
